RHEA:31867: baccharis oxide synthase

Enzyme classification: EC 5.4.99.51, baccharis oxide synthase
Equation: (S)-2,3-epoxysqualene = baccharis oxide
Left side:
- (S)-2,3-epoxysqualene: CHEBI:15441; formula C30H50O, charge 0; SMILES CC(C)=CCC/C(C)=C/CC/C(C)=C/CC/C=C(\C)CC/C=C(\C)CC[C@@H]1OC1(C)C
Right side:
- baccharis oxide: CHEBI:63463; formula C30H50O, charge 0; SMILES CC(C)=CCC[C@]1(C)CC[C@]2(C)[C@H]3CC[C@H]4C(C)(C)[C@@H]5CC[C@]4(O5)[C@]3(C)CC[C@@]2(C)C1
Reaction SMILES (left to right): CC(C)=CCC/C(C)=C/CC/C(C)=C/CC/C=C(\C)CC/C=C(\C)CC[C@@H]1OC1(C)C>>[H][C@]12CC[C@@]3([H])C(C)(C)[C@@H]4CC[C@]3(O4)[C@]1(C)CC[C@@]1(C)C[C@](C)(CCC=C(C)C)CC[C@@]12C
Status: approved, chemically balanced.
Cross-references: KEGG R09911; MetaCyc RXN-12844

Enzymes curated in Swiss-Prot (1 proteins, 1 organisms):
- Stevia rebaudiana (Stevia) (Eupatorium rebaudianum): Baccharis oxide synthase (B9X0J1; experimental; PMID:18850716)

Literature: PMID:18850716
